MNXR154634: Oxidation of cyclosporine to AM9 in hepatocytes

Reaction: cyclosporin A (MNXM1371321) + H(+) (MNXM1) + O2 (MNXM735438) + NADPH (MNXM738702) = NADP(+) (MNXM5) + cyclosporin A metabolite M1 (MNXM744616) + H2O (WATER)
Mass and charge balanced.
Compounds:
- cyclosporin A (MNXM1371321; chebi:4031), C62H111N11O12, charge 0, SMILES C/C=C/C[C@@H](C)[C@@H](O)[C@H]1C(=O)N[C@@H](CC)C(=O)N(C)CC(=O)N(C)[C@@H](CC(C)C)C(=O)N[C@@H](C(C)C)C(=O)N(C)[C@@H](CC(C)C)C(=O)N[C@@H](C)C(=O)N[C@H](C)C(=O)N(C)[C@@H](CC(C)C)C(=O)N(C)[C@@H](CC(C)C)C(=O)N(C)[C@@H](C(C)C)C(=O)N1C
- H(+) (MNXM1; mnx:PROTON), H, charge 1, SMILES [H+]
- O2 (MNXM735438; chebi:15379), O2, charge 0, SMILES O=O
- NADPH (MNXM738702; chebi:57783), C21H26N7O17P3, charge -4, SMILES NC(=O)C1=CN([C@@H]2O[C@H](COP(=O)([O-])OP(=O)([O-])OC[C@H]3O[C@@H](N4C=NC5=C4N=CN=C5N)[C@H](OP(=O)([O-])[O-])[C@@H]3O)[C@@H](O)[C@H]2O)C=CC1
- NADP(+) (MNXM5; chebi:58349), C21H25N7O17P3, charge -3, SMILES NC(=O)C1=CC=C[N+]([C@@H]2O[C@H](COP(=O)([O-])OP(=O)([O-])OC[C@H]3O[C@@H](N4C=NC5=C4N=CN=C5N)[C@H](OP(=O)([O-])[O-])[C@@H]3O)[C@@H](O)[C@H]2O)=C1
- cyclosporin A metabolite M1 (MNXM744616; chebi:140152), C62H111N11O13, charge 0, SMILES C/C=C/C[C@@H](C)[C@@H](O)[C@H]1C(=O)N[C@@H](CC)C(=O)N(C)CC(=O)N(C)[C@@H](CC(C)C)C(=O)N[C@@H](C(C)C)C(=O)N(C)[C@@H](CC(C)C)C(=O)N[C@@H](C)C(=O)N[C@H](C)C(=O)N(C)[C@@H](CC(C)(C)O)C(=O)N(C)[C@@H](CC(C)C)C(=O)N(C)[C@@H](C(C)C)C(=O)N1C
- H2O (WATER; mnx:WATER), H2O, charge 0, SMILES [H]O[H]

The same reaction in each source database:
- BiGG AM9CSAhr (Oxidation of cyclosporine to AM9 in hepatocytes): H2O H2O + Nicotinamide adenine dinucleotide phosphate + AM9 (cyclosporine) = H+ + Nicotinamide adenine dinucleotide phosphate - reduced + O2 O2 + Cyclosporine
- VMH AM9CSAhr: O2 + h + Nicotinamide adenine dinucleotide phosphate - reduced + cyclosporine => Water + Nicotinamide adenine dinucleotide phosphate + AM9 (cyclosporine)
